Kosinsky2018 - Radiation and PD-(L)1 treatment combinations (BioModels BIOMD0000000863)

Organism: Mus musculus
Publication: PMID 29486799
Annotated as: NCIT:C15313

This is a quantitative systems pharmacology (QSP) model that describes key elements of the cancer immunity cycle and the tumor microenvironment, tumor growth, as well as dose-exposure-target modulation features. The model describes the synergistic kinetic effects underlying immune cell interactions as linked to tumor size modulation under immunotherapeutic and radiological treatments.

Compartments: compartment (size 1)

Species
- TV: initial 15; NCIT:C94515
- DSB: symbol U; initial 0; NCIT:C25832
- TC_ND: symbol nTeff; initial 0; CL:0002420
- TC_D: symbol dTeff; initial 0; CL:0000911
- PDL1: initial 0; NCIT:C96024
- TVD: symbol TVd; initial 0; NCIT:C25832; NCIT:C94515

Reactions
1. Tumor_Growth: (nothing) => TV
   modifier: TV
   rate = compartment * Function_for_Tumor_Growth(r, TV, TVmax)
2. Tumor_DSB_Formation: TV => TVD
   modifier: DSB (raises the rate)
   rate = compartment * Function_for_Tumor_DSB_Formation(alpha, radiation_Dose, tau, delta, U, TV)
   NCIT:C25832
3. Tumor_DSB_Repair: TVD => (nothing)
   rate = compartment * mu * TVd
   GO:0006302
4. Tumor_Elimination: TV => (nothing)
   modifier: TC_D (raises the rate)
   rate = compartment * Function_for_Tumor_Elimination(n_e, dTeff, d0, TV)
5. DSB_Formation: (nothing) => DSB
   rate = compartment * Function_for_DSB_Formation(radiation_Dose, delta)
   NCIT:C25832
6. DSB_Repair: DSB => (nothing)
   rate = compartment * tau * U
   GO:0006302
7. NonDiff_T_Cells_Influx: (nothing) => TC_ND
   modifiers: TVD (raises the rate), TV (lowers the rate), TC_D (raises the rate)
   rate = compartment * Function_for_NonDiff_T_Cells_Influx(kLN, mu, TVd, TV, n_e, dTeff, d0, Ktcd, S_L)
   GO:0072683
8. NonDiff_T_Cells_Activation: (nothing) => TC_ND
   modifiers: PDL1 (raises the rate), TVD (lowers the rate), TV (raises the rate), TC_D (lowers the rate), TC_ND
   rate = compartment * Function_for_NonDiff_T_Cells_Immune_Activation_Rate(PDL1, mAb, K_D, mu, TVd, TV, n_e, dTeff, d0, Ktcd, S_R, nTeff, kpro, kdif)
   GO:0042110
9. NonDiff_T_Cells_Elimination: TC_ND => (nothing)
   rate = compartment * k_el * nTeff
   GO:0008219
10. Diff_T_Cells_Activation: (nothing) => TC_D
   modifiers: PDL1, TVD, TV, TC_D, TC_ND
   rate = compartment * Function_for_Diff_T_Cells_Immune_Activation_Rate(PDL1, mAb, K_D, mu, TVd, TV, n_e, dTeff, d0, Ktcd, S_R, kdif, nTeff)
   GO:0042110
11. Diff_T_Cells_Apoptosis: TC_D => (nothing)
   rate = compartment * kapo * dTeff
   GO:0070231
12. PDL1_Production: (nothing) => PDL1
   modifier: TC_D (raises the rate)
   rate = compartment * Function_for_PDL1_Production(kpdl, dTeff, Kpdl)
   GO:0006412
13. PDL1_Breakdown: PDL1 => (nothing)
   rate = compartment * kpdl * PDL1
   GO:0030163

Rules and equations
- radiation_Dose = 0

Functions
- Function_for_Tumor_DSB_Formation(alpha, radiation_Dose, tau, delta, U, TV) = TV * (alpha * radiation_Dose + 0.2 * alpha / (tau * delta^2) * U^2)
- Function_for_Tumor_Growth(r, TV, TVmax) = r * TV * (1 - TV / TVmax)
- Function_for_Tumor_Elimination(paramE, dTeff, d0, TV) = (paramE * dTeff + d0) * TV
- Function_for_NonDiff_T_Cells_Influx(kLN, mu, TVd, TV, n_e, dTeff, d0, Ktcd, S_L) = kLN * (mu * TVd / (TV + TVd) + n_e * dTeff + d0)^2 / ((mu * TVd / (TV + TVd) + n_e * dTeff + d0)^2 + Ktcd^2) * (TV + TVd) / ((mu * TVd / (TV + TVd) + n_e * dTeff + d0)^2 / ((mu * TVd / (TV + TVd) + n_e * dTeff + d0)^2 + Ktcd^2) * (TV + TVd) + S_L)
- Function_for_NonDiff_T_Cells_Immune_Activation_Rate(PDL1, mAb, K_D, mu, TVd, TV, n_e, dTeff, d0, Ktcd, S_R, nTeff, kpro, kdif) = (1 - PDL1 / (1 + mAb / K_D)) * (1 - (mu * TVd / (TV + TVd) + n_e * dTeff + d0)^2 / ((mu * TVd / (TV + TVd) + n_e * dTeff + d0)^2 + Ktcd^2) * (TV + TVd) / ((mu * TVd / (TV + TVd) + n_e * dTeff + d0)^2 / ((mu * TVd / (TV + TVd) + n_e * dTeff + d0)^2 + Ktcd^2) * (TV + TVd) + S_R)) * nTeff * (kpro - kdif)
- Function_for_DSB_Formation(rad, delta) = rad * delta
- Function_for_PDL1_Production(kpdl, dTeff, Kpdl) = kpdl * dTeff / (Kpdl + dTeff)
- Function_for_Diff_T_Cells_Immune_Activation_Rate(PDL1, mAb, K_D, mu, TVd, TV, n_e, dTeff, d0, Ktcd, S_R, kdif, nTeff) = (1 - PDL1 / (1 + mAb / K_D)) * (1 - (mu * TVd / (TV + TVd) + n_e * dTeff + d0)^2 / ((mu * TVd / (TV + TVd) + n_e * dTeff + d0)^2 + Ktcd^2) * (TV + TVd) / ((mu * TVd / (TV + TVd) + n_e * dTeff + d0)^2 / ((mu * TVd / (TV + TVd) + n_e * dTeff + d0)^2 + Ktcd^2) * (TV + TVd) + S_R)) * nTeff * kdif

Parameters
r = 0.4 1/d; TVmax = 2500 ul; d0 = 0.01 1/d; kLN = 279 1/d; S_L = 8.89; omegaSL = 0.696; kpro = 3 1/d; kdif = 3.2 1/d; k_el = 0.2 1/d; kapo = 2 1/d; n_e = 0.001 1/d; Kpdl = 478
kpdl = 1 1/d; Ktcd = 0.2 1/d; S_R = 30.5; alpha = 0.146; delta = 19; tau = 0.02 d; k_a = 0 1/d; V_d = 0.003 l; k_el_mAB = 0.15 1/d; K_D = 30 nmol/l; a = 21.2; b = 0.176
mu = 0.1725 1/d; mAb = 0